Possible Homo sapiens genes, matched automatically to the figure's text: SPHK1, SMS, CERK, CPP, SPHK2

Caption: Schematic overview of the sphingolipid metabolic pathway. Both, N. meningitidis and N. gonorrhoeae are able to modulate sphingomyelinase (SMase) activity in host cells, either the acid SMase (aSMase) or neutral SMase 2 (nSMase2). Intriguingly, high sphingosine levels interfere with growth of intracellular gonococci or exhibit growth inhibitory effects on N. meningitidis under in vitro conditions. SPT: Serine palmitoyl transferase; (dh)Sph: (diydro)sphingosine; CerS: Ceramide synthase; CDase: Ceramidase; dhCer: dihydroceramide; DEGS: dihydroceramide desaturase; SMS: sphingomyelin synthase; (dh)SM: (dihydro)sphingomyelin; SPC: sphingosylphosphorylcholine; CerK: ceramide kinase; C1P: ceramide 1-phosphate; CPP: ceramide 1-phosphate phosphatase; SphK: sphingosine kinase; S1P: sphingosine 1-phosphate; SPP: S1P phosphatase; aSMase: acid sphingmyelinase; nSMase2: neutral sphingomyelinase 2.
Paper: A Comprehensive Review on the Interplay between Neisseria spp. and Host Sphingolipid Metabolites. Simon Peters, et al. Cells. 2021 Nov;10(11):3201. PMC8623382, F1
Pathway figure: Comprehensive Review on the Interplay between Neisseria spp. and Host Sphingolipid Metabolites
